Operon: letAB
Species: Escherichia coli K-12 MG1655
Database: RegulonDB 14.5
Location: 1916258-1920143, forward strand
Promoter sequences: the transcription start is the capital letter

Genes in order:
1. letA (b1833): intermembrane transport protein LetA
2. letB (b1834): lipophilic envelope spanning tunnel

Transcription units:
- letA, letB. Strong evidence, PMID 27795327.
